Reaction: 3-cis-Dodecenoyl-CoA <-> 2-trans-Dodecenoyl-CoA (SABIO-RK)
KEGG Reaction: R04100